Organism: Homo sapiens

Regulation collected from pathway and interaction resources:
- Binding partners, no direction known: ATP6AP2 [HuRI, IntAct; PMID 32296183]; CD74 [HuRI, IntAct; PMID 32296183]

Intercellular roles and location: cell surface, plasma membrane, plasma membrane transmembrane, transmembrane, transmembrane predicted

Target: UPK2
Identifier: O00526
Protein name: Uroplakin-2